Organism: Homo sapiens
Assembly: Heterotrimer

Components:
1. ATP1A1 (Sodium/potassium-transporting ATPase subunit alpha-1, UniProt P05023), 1 copy
2. ATP1B1 (Sodium/potassium-transporting ATPase subunit beta-1, UniProt P05026), 1 copy
3. FXYD3 (FXYD domain-containing ion transport regulator 3, UniProt Q14802), 1 copy

Ligands: Mg2+ (CHEBI:18420); Rb+ (CHEBI:49847); K+ (CHEBI:29103); Na+ (CHEBI:29101); ATP (CHEBI:15422)
EC: 7.2.2.13
Rhea reactions: RHEA:18353
Reactome: R-HSA-936770
Evidence: biological system reconstruction evidence based on homology evidence used in manual assertion (ECO:0005610)
References: PMID 18075585, PMID 25772291, PMID 19542013

Complex: Sodium:potassium-exchanging ATPase complex, FXYD3 variant
Complex Portal accession: CPX-8141
Also called: Na+/K+ pump; Na(+)/K(+) pump; Na(+)/K(+)-exchanging ATPase complex; sodium:potassium ATPase pump; Na(+)/K(+) ATPase alpha-beta-gamma complex; sodium:potassium ATPase alpha-beta-gamma complex; sodium:potassium pump; Na+/K+ ATPase alpha-beta-gamma complex; Na(+)/K(+)-ATPase pump; Na+/K+-exchanging ATPase complex; Na+/K+-ATPase pump

An ATPase-dependent transmembrane transport complex capable of generating electrochemical gradients by exchanging three intracellular sodium ions for two extracellular potassium ions during each cycle of ATP hydrolysis. Na+/K+ pumps can also generate an inward current of protons. Each transport cycle comprises a sequence of conformational transitions that permit extracellular K+ ions to access the binding sites in phosphorylated pumps and cytoplasmic Na+ ions to access the sites after dephosphorylation . Binding of the third Na+ ion triggers autophosphorylation, and binding of the second K+ ion prompts auto-dephosphorylation. This coupling of alternating ion access to ATP hydrolysis ensures forward, energetically uphill, progress of the Na+/K+ transport cycle. The larger pumped Na+ efflux than K+ influx constitutes outward current, a direction tending to make the membrane potential more negative. However, because each step in the cycle is reversible , if the normally transported intracellular Na+ and extracellular K+ are both scarce, the cycle can run backward, thus synthesizing ATP and generating inward, depolarizing current.

Properties: The alpha subunit contains the Na+, K+ and ATP binding sites. The beta subunit is required for routing of the alpha subunit to the plasma membrane and for occlusion of the K+ ions. The gamma subunit regulates the pumping activity in a tissue- and isoform-specific way. Occlusion of K+ is vital for the stability of the complex.

Gene Ontology: sodium:potassium-exchanging ATPase complex (GO:0005890); cellular sodium ion homeostasis (GO:0006883); potassium ion import across plasma membrane (GO:1990573); sodium ion export from cell (GO:0036376); establishment or maintenance of transmembrane electrochemical gradient (GO:0010248); hydrogen ion transmembrane transport (GO:1902600); cellular potassium ion homeostasis (GO:0030007); sodium:potassium-exchanging ATPase activity (GO:0005391); ATP binding (GO:0005524); potassium ion binding (GO:0030955); sodium ion binding (GO:0031402); proton binding (GO:1901691); hydrogen ion transmembrane transporter activity (GO:0015078)